Enhanced cytotoxicity of reovirus and radiotherapy in melanoma cells is mediated through increased viral replication and mitochondrial apoptotic signalling
Enhanced cytotoxicity of reovirus and radiotherapy in melanoma cells is mediated through increased viral replication and mitochondrial apoptotic signalling. Gráinne McEntee, et al. Oncotarget. 2016 Jul 26;7(30):48517-48532. PMC5217035, Figure 7

The PKR recognizes and binds to double-stranded RNA molecules resulting in its auto-phosphorylation and the subsequent downstream phosphorylation of eIF2α. The phosphorylation of eIF2α switches off the host cell's translational machinery preventing viral protein translation A. RT3D prevents the phosphorylation of PKR leaving eIF2α in an un-phosphorylated state and the host cell's translational machinery intact B. RT combined with up-regulates CUG2 resulting in the activation of Ras and the downstream protein p38. The activation of this pathway switches off the PKR defence mechanism, allowing viral protein translation and increasing viral replication C. The increase in viral replication ultimately results in cell death via mitochondrial apoptotic signalling D.

Automatic matches of the figure's words to Homo sapiens gene names (unchecked): POR, BAX, LAP
